FBLIM1 (Homo sapiens): relations recorded in Comparative Toxicogenomics Database
Gene-to-gene relations here were derived automatically, often by joining two papers through a shared chemical. They need not mean that one gene acts on the other.

FBLIM1 has its expression controlled by FGF2 [PMID 37664457]; NOG [PMID 27188386]; TGFB1 [PMID 30165855].
FBLIM1 is affected by 17beta-estradiol [PMID 30165855]; CGP 52608 [PMID 28238834]; N(alpha)-methyl-L-tryptophan [PMID 22595364, 31054353]; N-Nitrosopyrrolidine [PMID 32234424]; O-methyleugenol [PMID 32234424]; Resveratrol [PMID 23557933]; Silver [PMID 28959546]; acrylamide [PMID 32763439]; aflatoxin B1 [PMID 30157460]; aristolochic acid A [PMID 33212167]; benzo[a]pyrene [PMID 22228805, 27901495, 30157460, 32234424, 32717239]; bis(2-ethylhexyl) phthalate [PMID 31163220]; cadmium atom [PMID 24376830]; calcitriol [PMID 16002434, 21592394]; cobalt dichloride [PMID 19320972]; copper(II) sulfate [PMID 19549813]; coumestrol [PMID 19167446]; cyclosporin A [PMID 25562108]; dorsomorphin [PMID 27188386]; entinostat [PMID 26272509, 27188386]; ivermectin [PMID 32959892]; mercury dibromide [PMID 27188386]; methylmercury chloride [PMID 28001369]; p-chloromercuribenzoic acid [PMID 26272509, 27188386]; paracetamol [PMID 22230336, 29067470].
FBLIM1 is affected by phenylmercury acetate [PMID 26272509, 27188386]; potassium chromate [PMID 22714537]; propanal [PMID 26079696]; sunitinib [PMID 31533062]; testosterone [PMID 21592394]; valproic acid [PMID 29154799]; zoledronic acid [PMID 28871336].
FBLIM1 is in a complex with RORA.